Apoptosis: role in myeloid cell development
Apoptosis: role in myeloid cell development. Shilpa Sarvothaman, et al. Blood Res. 2015 Jun;50(2):73-79. PMC4486162, Fig. 1

. Extrinsic and intrinsic pathways of apoptosis. The extrinsic pathway is initiated by ligation of death receptors with death ligands. This interaction results in the formation of the death inducing signaling complex (DISC), which contains the death receptor, an adaptor molecule, and pro-caspase 8. Adaptor molecules possess a death domain (DD) and a death effector domain (DED). At the DISC, caspase 8 is autocatalytically activated and subsequently transmits the death signal to effector executioner caspases, resulting in apoptotic cell death. The intrinsic pathway signaling cascade is triggered by a number of factors, including DNA damage, hypoxia, growth factor deprivation, and ER stress. The death signal is sensed initially by the BH3-only protein, which then interacts with the downstream mediators of apoptosis (BAX and BAK). BAX and BAK undergo distinct conformational changes, which lead to the formation of mitochondrial pores or increases the permeability of the mitochondrial outer membrane, thereby releasing apoptogenic compounds, e.g. cytochrome c. Released cytochrome c binds to APAF-1 to facilitate formation of the apoptosome, a wheel-shaped heptameric complex, which can then recruit and activate pro-caspase 9. As a consequence, caspase 9 activates effector caspases (caspase 3, 6, or 7) and eventually leading to apoptosis. Abbreviations: TNF, tumor necrosis factor; TRAIL, TNF related apoptosis inducing ligand; FADD, Fas-associated death domain protein; TRADD, TNF receptor-associated death domain protein; BID, BH3 interacting-domain death agonist; tBID, truncated BID; BAX, Bcl-2 homologous antagonist/killer; BAK, Bcl-2 associated X protein; APAF-1, apoptotic protease activating factor-1.

Automatic matches of the figure's words to Homo sapiens gene names (unchecked): FAS, FADD, TRADD, BAX, BID
